Protein phosphatase 4 regulatory subunits
Organism: Homo sapiens
Source: HGNC, mainclass

Members (3):
PPP4R1, PPP4R2, PPP4R4